MNXR169088: reaction in the MetaNetX namespace

Reaction: a uridine in 21S rRNA (MNXM1090385) + S-adenosyl-L-methionine (MNXM1363767) = a 2'-O-methyluridine in 21S rRNA (MNXM1090386) + S-adenosyl-L-homocysteine (MNXM1102167)
Not balanced or not checked.
Compounds:
- a uridine in 21S rRNA (MNXM1090385; rheaG:11901)
- S-adenosyl-L-methionine (MNXM1363767; chebi:59789), C15H23N6O5S, charge 1, SMILES C[S+](CC[C@H]([NH3+])C(=O)[O-])C[C@H]1O[C@@H](N2C=NC3=C2N=CN=C3N)[C@H](O)[C@@H]1O
- a 2'-O-methyluridine in 21S rRNA (MNXM1090386; rheaG:11902)
- S-adenosyl-L-homocysteine (MNXM1102167; chebi:57856), C14H20N6O5S, charge 0, SMILES NC1=NC=NC2=C1N=CN2[C@@H]1O[C@H](CSCC[C@H]([NH3+])C(=O)[O-])[C@@H](O)[C@H]1O

The same reaction in each source database:
- Rhea 47760: a uridine in 21S rRNA + S-adenosyl-L-methionine = a 2'-O-methyluridine in 21S rRNA + S-adenosyl-L-homocysteine + H(+)
